Increased intestinal permeability and bile acid accumulation via inhibition of the FXR-SHP pathway contribute to coumarin-induced systemic inflammation
Increased intestinal permeability and bile acid accumulation via inhibition of the FXR-SHP pathway contribute to coumarin-induced systemic inflammation. Na Shou, et al. Microbiol Spectr. 2025 Nov;13(11). PMC12584623, F7

The mechanism linking the intestinal permeability and bile acid accumulation via inhibition of the FXR-SHP pathway to coumarin-induced systemic inflammation
